DNA helicase MCM8 (gene MCM8, UniProt Q9UJA3, HMDBP11820, locus 20p12.3); also called Minichromosome maintenance 8

Organism: Homo sapiens
EC: 5.6.2.4
Specific function: Component of the MCM8-MCM9 complex, a complex involved in homologous recombination repair following DNA interstrand cross-links and plays a key role during gametogenesis. The MCM8-MCM9 complex probably acts as a hexameric helicase downstream of the Fanconi anemia proteins BRCA2 and RAD51 and is required to process aberrant forks into homologous recombination substrates and to orchestrate homologous recombination with resection, fork stabilization and fork restart. May also play a non-essential for DNA replication: may be involved in the activation of the prereplicative complex (pre-RC) during G(1) phase by recruiting CDC6 to the origin recognition complex (ORC). Binds chromatin throughout the cell cycle.

Associated metabolites
Adenosine triphosphate; Water; ADP; Phosphate

Gene Ontology
Biological process: S phase of mitotic cell cycle; male gamete generation; female gamete generation; cell cycle checkpoint; M/G1 transition of mitotic cell cycle; DNA strand elongation involved in DNA replication; response to DNA damage stimulus; DNA repair; G1/S transition of mitotic cell cycle
Cellular component: nucleoplasm; MCM8-MCM9 complex
Molecular function: helicase activity; DNA binding; ATP binding